5,7-dimethoxyflavone
Homo sapiens, Comparative Toxicogenomics Database, MeSH C060298

5,7-dimethoxyflavone results in decreased activity of protein:
- CYP1A1 (PMID 15661813)
- CYP1B1 (PMID 15905203)

Interactions in context:
- 5,7-dimethoxyflavone inhibits the reaction [ABCB1 protein results in decreased uptake of Daunorubicin] (PMID 34217736)
- 5,7-dimethoxyflavone inhibits the reaction [ABCB1 protein results in decreased uptake of Rhodamine 123] (PMID 34217736)
- 5,7-dimethoxyflavone inhibits the reaction [Elacridar inhibits the reaction [ABCB1 protein results in decreased uptake of Rhodamine 123]] (PMID 34217736)
- 5,7-dimethoxyflavone inhibits the reaction [IL1B protein results in increased secretion of CCL2 protein] (PMID 24134915)
- 5,7-dimethoxyflavone inhibits the reaction [IL1B protein results in increased secretion of CXCL8 protein] (PMID 24134915)
- 5,7-dimethoxyflavone inhibits the reaction [Benzo(a)pyrene results in increased expression of and results in increased activity of CYP1A1 protein] (PMID 15661813, 16484233)
- 5,7-dimethoxyflavone inhibits the reaction [Benzo(a)pyrene results in increased expression of CYP1A1 mRNA] (PMID 15661813, 15905203)
- 5,7-dimethoxyflavone inhibits the reaction [Benzo(a)pyrene results in increased expression of CYP1A1 protein] (PMID 15905203)
- 5,7-dimethoxyflavone inhibits the reaction [Benzo(a)pyrene results in increased activity of CYP1B1 protein] (PMID 16484233)
- 5,7-dimethoxyflavone inhibits the reaction [Benzo(a)pyrene results in increased expression of CYP1B1 mRNA] (PMID 16530937)
- 5,7-dimethoxyflavone inhibits the reaction [Benzo(a)pyrene results in increased expression of CYP1B1 protein] (PMID 16530937)
- 5,7-dimethoxyflavone inhibits the reaction [IL1B protein results in increased secretion of IL6 protein] (PMID 24134915)

Effects on cell and tissue processes:
- 5,7-dimethoxyflavone inhibits the reaction [IL1B protein results in increased prostaglandin biosynthetic process], in Caco-2 Cells (PMID 24134915)
